Kinetic measurements of one enzymatic reaction
Lupinus luteus: acid phosphatase (EC 3.1.3.2). Source: Purification and characterization of acid phosphatase from yellow lupin (Lupinus luteus) seeds (PMID 9300805).
  - forward direction; tissue seed; rate law Michaelis-Menten; recombinant; pH 5.4, 30 °C; Vmax 0.02617 ± 0.0003167 katal g^-1, Km(Glycerate 3-phosphate) 0.00075 ± 2e-05 M, Vmax/Km(D-Glycerate) 34.88 katal M^-1 g^-1
Solanum lycopersicum: acid phosphatase (EC 3.1.3.2), P83379. Source: Purification and characterization of two secreted purple acid phosphatase isozymes from phosphate-starved tomato (Lycopersicon esculentum) cell cultures (PMID 12473124).
  - forward direction; rate law Michaelis-Menten; pH 5.3, 40 °C; Vmax/Km(Glycerate 3-phosphate) 1.15 katal M^-1 g^-1, specific enz. activity 4.167e-07 to 4.167e-06 katal l^-1, Km(Glycerate 3-phosphate) 0.006 M, concentration(Glycerate 3-phosphate) 0 to 0.005 M, Vmax 0.0069 katal g^-1

Reaction: Glycerate 3-phosphate + H2O <-> Phosphate + D-Glycerate (SABIO-RK)
Pathways: Glycine, Serine and Threonine metabolism; Metabolic pathways
KEGG Reaction: R01511
MetaNetX Reaction: MNXR107034
Rhea Reaction: 12415
MetaCyc Reaction: 3-PHOSPHOGLYCERATE-PHOSPHATASE-RXN